Regulon: wblA regulon
Organism: Streptomyces coelicolor A3(2)
Source: Abasy Atlas
Regulator gene: SCO3579

Activated targets (103):
- kbl (SCO6800): weak evidence
- SCO2333: weak evidence
- SCO3583: weak evidence
- SCO5266: weak evidence
- SCO4693: weak evidence
- SCO1241: weak evidence
- SCO0834: weak evidence
- SCO0833: weak evidence
- SCO0838: weak evidence
- SCO5610: weak evidence
- SCO5338: weak evidence
- SCO4442: weak evidence
- SCO7291: weak evidence
- SCO2364: weak evidence
- SCO1411: weak evidence
- SCO1415: weak evidence
- SCO1418: weak evidence
- SCO5184: weak evidence
- SCO0822: weak evidence
- SCO7434: weak evidence
- SCO6887: weak evidence
- SCO0654: weak evidence
- SCO0464: weak evidence
- SCO7062: weak evidence
- SCO7065: weak evidence
- SCO2940: weak evidence
- SCO0898: weak evidence
- SCO2926: weak evidence
- hisS (SCO1508): weak evidence
- SCO2170: weak evidence
- SCO3248, 3-oxoacyl-[acyl carrier protein] synthase II: weak evidence
- whiB (SCO3034), sporulation regulatory protein: weak evidence
- SCO3515: weak evidence
- SCO4237: weak evidence
- SCO2559: weak evidence
- gvpA2 (SCO0650): weak evidence
- SCO4144: weak evidence
- SCO5467: weak evidence
- SCO4313: weak evidence
- SCO3708: weak evidence
- SCO2846: weak evidence
- SCO1773: weak evidence
- SCO6054: weak evidence
- SCO1786: weak evidence
- SCO2717: weak evidence
- SCO3620: weak evidence
- SCO7007: weak evidence
- SCO1987: weak evidence
- SCO2398: weak evidence
- SCO0931: weak evidence
- SCO0666, catalase: weak evidence
- SCO0849: weak evidence
- SCO1444: weak evidence
- SCO5972: weak evidence
- SCO0588: weak evidence
- SCO1783: weak evidence
- SCO5287: weak evidence
- SCO3789: weak evidence
- SCO2498: weak evidence
- SCO2958: weak evidence
- SCO6895: weak evidence
- ectC (SCO1866): weak evidence
- SCO4374: weak evidence
- SCO4488: weak evidence
- SCO2716: weak evidence
- SCO1592: weak evidence
- SCO6177: weak evidence
- SCO1457: weak evidence
- SCO7247: weak evidence
- SCO1195: weak evidence
- SCO6072: weak evidence
- SCO7438: weak evidence
- SCO3324: weak evidence
- SCO0853: weak evidence
- SCO6200: weak evidence
- gylR (SCO1658), glycerol operon regulatory protein: weak evidence
- SCO3019: weak evidence
- SCO0840: weak evidence
- SCO3787: weak evidence
- SCO3379: weak evidence
- SCO1800: weak evidence
- SCO0603: weak evidence
- SCO1628: weak evidence
- SCO4276: weak evidence
- SCO6142: weak evidence
- SCO4002, secreted protein: weak evidence
- SCO5176: weak evidence
- SCO5678: weak evidence
- SCO2629: weak evidence
- SCO2842: weak evidence
- SCO5110: weak evidence
- SCO0743: weak evidence
- ctaB (SCO1934): weak evidence
- SCO0854: weak evidence
- SCO6393: weak evidence
- SCO7458: weak evidence
- wblA (SCO3579): weak evidence
- map3 (SCO2266): weak evidence
- SCO2841: weak evidence
- SCO4854: weak evidence
- SCO3857: weak evidence
- SCO4859: weak evidence
- SCO4676: weak evidence

Repressed targets (192):
- SCO6238: weak evidence
- SCO0551: weak evidence
- SCO5479: weak evidence
- SCO0252: weak evidence
- SCO5106: weak evidence
- SCO5349: weak evidence
- SCO4198: weak evidence
- SCO5022: weak evidence
- SCO5020: weak evidence
- f42a (SCO5038): weak evidence
- SCO2211: weak evidence
- SCO1814: weak evidence
- SCO6437: weak evidence
- SCO4295: weak evidence
- nrdR (SCO5804), transcriptional regulator NrdR: weak evidence
- SCO6557: weak evidence
- SCO3381: weak evidence
- SCO5446: weak evidence
- SCO3900: weak evidence
- SCO3901: weak evidence
- SCO7233: weak evidence
- SCO4335: weak evidence
- SCO7759: weak evidence
- SCO2978: weak evidence
- SCO7608: weak evidence
- tatC (SCO1632): weak evidence
- SCO7657: weak evidence
- atpC (SCO5374): weak evidence
- SCO2689: weak evidence
- SCO1795: weak evidence
- SCO5035: weak evidence
- SCO5036: weak evidence
- SCO5037: weak evidence
- SCO2167: weak evidence
- glmU (SCO3122): weak evidence
- SCO4934: weak evidence
- SCO4199: weak evidence
- nuoB1 (SCO4563): weak evidence
- SCO4287: weak evidence
- rlmG (SCO1041): weak evidence
- SCO0143: weak evidence
- SCO0416: weak evidence
- SCO6337: weak evidence
- SCO5180: weak evidence
- SCO0149: weak evidence
- SCO6923: weak evidence
- SCO6822: weak evidence
- SCO5000: weak evidence
- SCO7067: weak evidence
- SCO6593: weak evidence
- SCO4534: weak evidence
- rplA (SCO4649): weak evidence
- SCO2762: weak evidence
- trmB (SCO4111): weak evidence
- SCO5881, response regulator: weak evidence
- SCO7446: weak evidence
- SCO0227: weak evidence
- SCO4821: weak evidence
- SCO4948: weak evidence
- SCO4257: weak evidence
- SCO2805: weak evidence
- SCO4253: weak evidence
- SCO3418: weak evidence
- SCO7661: weak evidence
- SCO2809: weak evidence
- SCO5259: weak evidence
- SCO5583, ammonium transporter: weak evidence
- vdh (SCO4089): weak evidence
- SCO4921: weak evidence
- ramS (SCO6682), hypothetical protein: weak evidence
- SCO1160: weak evidence
- SCO2663: weak evidence
- SCO7471: weak evidence
- SCO1849: weak evidence
- SCO4425, sigma-like protein: weak evidence
- SCO4011: weak evidence
- SCO1841: weak evidence
- SCO2786: weak evidence
- SCO2785, hypothetical protein: weak evidence
- argH (SCO1570): weak evidence
- SCO4388: weak evidence
- argJ (SCO1579): weak evidence
- SCO4427: weak evidence
- SCO5089, actinorhodin polyketide synthase acyl carrier protein: weak evidence
- SCO5088, actinorhodin polyketide beta-ketoacyl synthase beta subunit: weak evidence
- SCO5726: weak evidence
- valS (SCO2615): weak evidence
- argB (SCO1578): weak evidence
- SCO5081: weak evidence
- SCO2892: weak evidence
- SCO3217, transcriptional regulator: weak evidence
- SCO5478: weak evidence
- bioA (SCO1245): weak evidence
- SCO2837: weak evidence
- SCO5579: weak evidence
- rpsI (SCO4735): weak evidence
- rsrA (SCO5217), anti-sigma factor: weak evidence
- SCO3309: weak evidence
- pfkA2 (SCO5426): weak evidence
- SCO4885: weak evidence
- SCO2316: weak evidence
- SCO5428: weak evidence
- SCO6282, 3-oxoacyl-[acyl-carrier protein] reductase: weak evidence
- SCO0178: weak evidence
- SCO6284, decarboxylase: weak evidence
- SCO0669: weak evidence
- SCO4963: weak evidence
- SCO6995: weak evidence
- SCO0076: weak evidence
- redD (SCO5877), transcriptional regulator RedD: weak evidence
- SCO4028: weak evidence
- SCO0079: weak evidence
- fabH2 (SCO3246), 3-oxoacyl-(acyl carrier protein) synthase III: weak evidence
- fabH1 (SCO2388): weak evidence
- SCO5584, nitrogen regulatory protein P-II: weak evidence
- SCO3720: weak evidence
- SCO1820: weak evidence
- SCO3726: weak evidence
- SCO2641: weak evidence
- SCO3925, transcriptional regulator: weak evidence
- SCO5477, oligopeptide-binding lipoprotein: weak evidence
- SCO0225: weak evidence
- SCO5076, integral membrane protein: weak evidence
- SCO5077, hypothetical protein: weak evidence
- SCO2008: weak evidence
- SCO5071, hydroxylacyl-CoA dehydrogenase: weak evidence
- SCO5312: weak evidence
- SCO0193: weak evidence
- actII-4 (SCO5085), actinorhodin cluster activator protein: weak evidence
- SCO1900: weak evidence
- SCO1903: weak evidence
- SCO3230, CDA peptide synthetase I: weak evidence
- SCO0777: weak evidence
- SCO0222: weak evidence
- SCO5140: weak evidence
- SCO5073, oxidoreductase: weak evidence
- SCO4873: weak evidence
- SCO6042: weak evidence
- SCO2488: weak evidence
- lepA (SCO2562): weak evidence
- SCO5389: weak evidence
- SCO3092: weak evidence
- SCO5866: weak evidence
- SCO1340: weak evidence
- SCO6259: weak evidence
- purA (SCO3629): weak evidence
- SCO4980: weak evidence
- SCO0999, superoxide dismutase: weak evidence
- SCO5047: weak evidence
- SCO3999: weak evidence
- purL (SCO4079): weak evidence
- SCO0318: weak evidence
- SCO0708: weak evidence
- SCO6141: weak evidence
- SCO7257: weak evidence
- SCO2239: weak evidence
- SCO4003: weak evidence
- SCO4867: weak evidence
- SCO5179: weak evidence
- SCO7640: weak evidence
- SCO4950: weak evidence
- SCO1831: weak evidence
- SCO2026, glutamate synthase large subunit: weak evidence
- SCO5423: weak evidence
- SCO6213: weak evidence
- SCO4214: weak evidence
- SCO5500: weak evidence
- SCO2999: weak evidence
- SCO4060: weak evidence
- SCO6712: weak evidence
- SCO4507: weak evidence
- SCO2134: weak evidence
- SCO4992: weak evidence
- SCO6791: weak evidence
- SCO5191: weak evidence
- SCO5059: weak evidence
- SCO3663: weak evidence
- SCO5616: weak evidence
- SCO4509: weak evidence
- wblJ (SCO7106): weak evidence
- SCO3962: weak evidence
- SCO2741: weak evidence
- SCO6153: weak evidence
- rpmB2 (SCO3429): weak evidence
- SCO5080, hydrolase: weak evidence
- SCO2241: weak evidence
- SCO3215, hypothetical protein: weak evidence
- SCO4858: weak evidence
- SCO5458: weak evidence
- tdk (SCO5845): weak evidence
- SCO4670: weak evidence
- sti1 (SCO0762): weak evidence
